Retnlg (MGI:MGI:2667763)
Organism: Mus musculus
Type: Gene Ontology causal activity model

Annotated activities:
- Retnlg acts causally upstream of or within myeloid dendritic cell chemotaxis [physical interaction: PMID 15064728]
Other statements:
- Retnlg (located in extracellular region) [direct assay: PMID 15064728]